Pathway figure: Regulatory roles of the Arg/N-end rule pathway in autophagic flux and protein aggregate clearance
Paper: The arginylation branch of the N-end rule pathway positively regulates cellular autophagic flux and clearance of proteotoxic proteins. Yanxialei Jiang, et al. Autophagy. 2016;12(11):2197-2212. PMC5103369, F6
Candidate Homo sapiens genes, from OCR of the figure and alias matching: MAPT, HTT, SQSTM1, ATE1

Caption: Regulatory roles of the Arg/N-end rule pathway in autophagic flux and protein aggregate clearance. Model illustrating the pro-autophagic and possible neuroprotective roles of the Arg/N-end rule pathway. The ER-residing chaperone protein HSPA5 is cleaved to Glu-HSPA5 under ER stress and translocates to the cytoplasm. ATE1 transfers an Arg residue to the N terminus of Glu-HSPA5, generating Arg-HSPA5. Arg-HSPA5 directly interacts with SQSTM1 and ultimately other cargo proteins, which include various aggregation-prone proteins such as MAPT and HTT, and guides them into the autophagosome for autophagic clearance. At the relatively late stage of autophagy, Arg-HSPA5 is recognized by UBR N-end rule E3 ligases and degraded by the 26S proteasome, which allows autophagosome-lysosome fusion. Therefore, the Arg/N-end rule pathway is a positive regulator of cellular autophagic flux and may have a protective role against proteotoxic protein-mediated neurodegeneration.
